Organism: Arabidopsis thaliana
Source: AraCyc PMN 17

Reaction steps:
1. pyridoxine 5'-phosphate + H2O => pyridoxine + phosphate (EC 3.1.3.74)
   no enzyme is linked to this step in the database
   follows step 2
2. ATP + pyridoxine => H+ + ADP + pyridoxine 5'-phosphate (EC 2.7.1.35)
   no enzyme is linked to this step in the database
   follows step 3, 4
3. dioxygen + pyridoxine 5'-phosphate => hydrogen peroxide + pyridoxal 5'-phosphate (EC 1.4.3.5)
   enzyme: pyridoxal 5'-phosphate synthase, encoded by AT2G46580
   enzyme: pyridoxamine-phosphate oxidase, encoded by AT5G49970; evidence: PMID 17224143. Note: The cDNA encoding pyridoxine (pyridoxamine) 5'-phosphate oxidase (AtPPOX), the bifunctional enzyme catalyzing the oxidative conversion of both pyridoxamine 5'-phosphate (PMP) and pyridoxine 5'-phosphate (PNP) to pyridoxal 5'-phosphate (PLP) has been identified and partially characterized in Arabidopsis thaliana. The molecular function of the enzyme was confirmed by characterizing the recombinant protein expressed in and purified from E. coli as well as through functional complementation of a PPOX knock-out mutant of yeast [PMID 17224143].
   follows step 4, 5
4. H+ + NADPH + pyridoxal <=> NADP+ + pyridoxine (EC 1.1.1.65)
   enzyme: pyridoxal reductase, encoded by PLR1 (AT5G53580); evidence: PMID 21533842. Note: The enzymatic activity of a pyridoxal reductase was identified in Arabidopsis using the homolog of the known enzyme from yeast. The cDNA was cloned and expressed in yeast (Saccharomyces cerevisiae). The protein could not be purified via affinity column chromatography as it partitioned mostly with the insoluble fraction. However, the crude extract of the yeast showed the capability to catalyze the reduction of pyridoxal to generate pyridoxine. The reverse reaction (pyridoxine -> pyridoxal) as known from yeast could not be observed. In addition, the identified gene (At5g53580) when expressed in the background of a PLR1 knock-out mutant of yeast (Sc-KO) was shown to partially rescue the SC-KO phenotype by restoring pyridoxal reductase activity. Furthermore, the T-DNA PLR1 mutant of Arabidopsis plr1-1 had increased activities of two other vitamin B salvage plant enzymes (PDX3, SOS4). Vice versa PDX3 and SOS4 deficient mutants (sos4, pdx3-1, pdx3-2) showed an increased expression of PLR1 whereas genes of the de novo biosynthesis of vitamin B remained unaffected. That indicates a cooperative behavior of PLR1 with the other known vitamin B6 salvage genes emphasizing its association with this pathway [PMID 21533842].
   enzyme: pyridoxine 4-dehydrogenase, encoded by AT2G27680, AT1G06690
   follows step 5
5. pyridoxal + ATP => pyridoxal 5'-phosphate + H+ + ADP (EC 2.7.1.35)
   no enzyme is linked to this step in the database
   follows step 9, 3
6. pyridoxamine 5'-phosphate + H2O => pyridoxamine + phosphate (EC 3.1.3.74)
   no enzyme is linked to this step in the database
   follows step 8, 7
7. ATP + pyridoxamine => H+ + ADP + pyridoxamine 5'-phosphate (EC 2.7.1.35)
   no enzyme is linked to this step in the database
   follows step 8
8. dioxygen + H2O + pyridoxamine 5'-phosphate => ammonium + hydrogen peroxide + pyridoxal 5'-phosphate (EC 1.4.3.5)
   enzyme: pyridoxal 5'-phosphate synthase, encoded by AT2G46580
   enzyme: pyridoxamine-phosphate oxidase, encoded by AT5G49970; evidence: PMID 17224143. Note: The cDNA encoding pyridoxine (pyridoxamine) 5'-phosphate oxidase (AtPPOX), the bifunctional enzyme catalyzing the oxidative conversion of both pyridoxamine 5'-phosphate (PMP) and pyridoxine 5'-phosphate (PNP) to pyridoxal 5'-phosphate (PLP) has been identified and partially characterized in Arabidopsis thaliana. The molecular function of the enzyme was confirmed by characterizing the recombinant protein expressed in and purified from E. coli as well as through functional complementation of a PPOX knock-out mutant of yeast [PMID 17224143].
   follows step 6
9. pyridoxal 5'-phosphate + H2O => pyridoxal + phosphate (EC 3.1.3.74)
   enzyme: pyridoxal phosphatase, encoded by AT5G02230, AT5G59480, AT5G59490, AT5G10460, AT3G62040, AT2G32150
   follows step 5, 3

Genes (12): AT2G46580, PPOX, PLR1, AT2G27680, AT1G06690, AT5G02230, AT5G59480, AT5G59490, AT5G10460, AT3G62040, AT2G32150, SOS4

Pathway name: pyridoxal 5'-phosphate salvage II (plants)

Identifier: PWY-7204
Pathway class: Vitamin B6 Biosynthesis
References: PMID 17822383, 15483325, 7840669, 11402193, 11344332, 17512961, 19145213, 10557240, 12767809, 11171191, 6778873, 10687384, 17227548, 19903353, 12244454, 15499907, 17224143, 7138019, 21533842

Summary:
Supporting evidence for this pathway in Arabidopsis thaliana col: This pathway is on the list of Accept-If-Predicted Pathways (AIPP) generated for the COMET project, which includes pathways that are present widely throughout the plant kingdom. The AIPP list contains pathways that are automatically accepted if they are predicted for any plant species database. However, AIPP pathways are not automatically imported into databases if they are not predicted by the Pathologic program. Summary from MetaCyc: Vitamin B6 is a group term for pyridoxal (PL), pyridoxine (PN), pyridoxamine (PM) and their 5'-phosphorylated derivatives pyridoxal 5'-phosphate (PLP), pyridoxine 5'-phosphate (PNP) and pyridoxamine 5'-phosphate (PMP) which are also referred to as vitamers. Plants, fungi and bacteria possess the biosynthetic capability to produce vitamin B6 via a de novo PLP biosynthesis [PMID 17822383] however auxotrophic organisms such as mammalians require the external uptake of the non-phosphorylated vitamers which are then being converted to PLP in the intracellular vitamin B6 salvage pathway [PMID 15483325]. Pyridoxal 5'-phosphate is considered the active form of vitamin B6 and is involved as essential cofactor in amino acid biosynthetic pathways [PMID 7840669] [PMID 11402193] [PMID 11344332] and a diversity of other enzymatic reactions [PMID 17512961] [PMID 19145213]. In plants, PLP is known as cofactor of various key enzymes which play a role in ethylene biosynthesis [PMID 10557240], chlorophyll and tetrapyrrole synthesis [PMID 12767809], de novo sphingolipid biosynthesis [PMID 11171191] and carbohydrate metabolism [PMID 6778873]. Moreover, vitamers have been shown to have antioxidant properties impeding the formation of reactive oxygen species (ROS) and are considered to be involved in stress response pathways [PMID 10687384] [PMID 17227548] [PMID 19903353] [PMID 19145213]. The vitamin B6 salvage pathway for plants is very similar to the bacterial variant (see pyridoxal 5'-phosphate salvage I). Three enzymes from plants catalyzing main reactions in the salvage pathway have been characterized so far. The non-phophorylated vitamers PL, PN, and PM are phosphorylated to PLP, PNP, and PMP through pyridoxal kinase(s). So far the phosphorylation of pyridoxal to pyridoxal 5'-phosphate has been demonstrated in wheat and Arabidopsis. Although not tested as substrates in these experiments it is expected that the pyridoxal kinase works likewise with pyridoxine and pyridoxamine [PMID 12244454] [PMID 15499907]. The reverse reactions catalyzed by phosphatases have been suggested based on homologues of microbial and animal genes that exist in plant genomes but no enzymes have been reported yet. The formed phosphorylated vitamers, i.e. pyridoxine 5'-phosphate and pyridoxamine 5'-phosphate are converted to pyridoxal 5'-phosphate by the catalytic action of pyridoxine/pyrimidine 5'-phosphate oxidases [PMID 17224143] [PMID 7138019]. In addition, a pyridoxal reductase from Arabidopsis has been purified that catalyzes the NADPH-dependent reduction of pyridoxal to pyridoxine [PMID 21533842]. Hence, it appears that plants, with the vitamin B6 salvage pathway, maintain pools of the various vitamers and possess the ability to generate and recycle non-phosphorylated and phosphorylated forms which upon demand generate the active vitamin B6 pyridoxal 5'-phosphate.
